Curated lipid reactions of one Caenorhabditis elegans enzyme (SwissLipids):

- O2 + 2 [Fe(II)-cytochrome b5] + 2 H(+) + (11Z,14Z)-eicosadienoyl-CoA => 2 H2O + (5Z,11Z,14Z)-eicosatrienoyl-CoA + 2 [Fe(III)-cytochrome b5] [RHEA:46525]
- O2 + 2 H(+) + 2 [Fe(II)-cytochrome b5] + (11Z,14Z,17Z)-eicosatrienoyl-CoA => (5Z,11Z,14Z,17Z)-eicosatetraenoyl-CoA + 2 H2O + 2 [Fe(III)-cytochrome b5] [RHEA:46529]
- 2 H(+) + 2 [Fe(II)-cytochrome b5] + (8Z,11Z,14Z,17Z)-eicosatetraenoyl-CoA + O2 => 2 H2O + 2 [Fe(III)-cytochrome b5] + (5Z,8Z,11Z,14Z,17Z)-eicosapentaenoyl-CoA [RHEA:46421]
- 2 H(+) + O2 + (8Z,11Z,14Z)-eicosatrienoyl-CoA + 2 [Fe(II)-cytochrome b5] => (5Z,8Z,11Z,14Z)-eicosatetraenoyl-CoA + 2 H2O + 2 [Fe(III)-cytochrome b5] [RHEA:46425]

Name of this entry: fat-4 (Delta(5) fatty acid desaturase fat-4, G5EG11), Caenorhabditis elegans.